Trehalose Degradation

ModelSEED biochemistry holds 15 reactions in this class.

Broader classes: Sugar Degradation; Carbohydrate Degradation; Degradation/Utilization/Assimilation

Pathways whose reactions all fall in this class (6):
- trehalose degradation I (low osmolarity) (4 reactions)
- trehalose degradation II (cytosolic) (3 reactions)
- trehalose degradation III (2 reactions)
- trehalose degradation IV (5 reactions)
- trehalose degradation V (6 reactions)
- trehalose degradation VI (periplasmic) (3 reactions)